apo carotenoid sesquiterpenoid
==============================

SwissLipids class SLM:000782253.
Parent class: terpenoid
ChEBI: CHEBI:36758
Lipid structures in the class: 5